Target: TRIM39
Organism: Homo sapiens
Identifier: Q9HCM9
Protein name: E3 ubiquitin-protein ligase TRIM39

Regulation collected from pathway and interaction resources:
- BIRC6+RPS27A complex activates TRIM39 [SIGNOR; PMID 34199813]
- BIRC6+UBA52 complex activates TRIM39 [SIGNOR; PMID 34199813]
- BIRC6+UBB complex activates TRIM39 [SIGNOR; PMID 34199813]
- BIRC6+UBC complex activates TRIM39 [SIGNOR; PMID 34199813]
- RPS27A+UBE2A complex activates TRIM39 [SIGNOR; PMID 34199813]
- RPS27A+UBE2B complex activates TRIM39 [SIGNOR; PMID 34199813]
- RPS27A+UBE2C complex activates TRIM39 [SIGNOR; PMID 34199813]
- RPS27A+UBE2D1 complex activates TRIM39 [SIGNOR; PMID 34199813]
- RPS27A+UBE2D2 complex activates TRIM39 [SIGNOR; PMID 34199813]
- RPS27A+UBE2D3 complex activates TRIM39 [SIGNOR; PMID 34199813]
- RPS27A+UBE2D4 complex activates TRIM39 [SIGNOR; PMID 34199813]
- RPS27A+UBE2E1 complex activates TRIM39 [SIGNOR; PMID 34199813]
- RPS27A+UBE2E2 complex activates TRIM39 [SIGNOR; PMID 34199813]
- RPS27A+UBE2E3 complex activates TRIM39 [SIGNOR; PMID 34199813]
- RPS27A+UBE2G1 complex activates TRIM39 [SIGNOR; PMID 34199813]
- RPS27A+UBE2G2 complex activates TRIM39 [SIGNOR; PMID 34199813]
- RPS27A+UBE2H complex activates TRIM39 [SIGNOR; PMID 34199813]
- RPS27A+UBE2I complex activates TRIM39 [SIGNOR; PMID 34199813]
- RPS27A+UBE2J1 complex activates TRIM39 [SIGNOR; PMID 34199813]
- RPS27A+UBE2J2 complex activates TRIM39 [SIGNOR; PMID 34199813]
- RPS27A+UBE2K complex activates TRIM39 [SIGNOR; PMID 34199813]
- RPS27A+UBE2L3 complex activates TRIM39 [SIGNOR; PMID 34199813]
- RPS27A+UBE2L5 complex activates TRIM39 [SIGNOR; PMID 34199813]
- RPS27A+UBE2L6 complex activates TRIM39 [SIGNOR; PMID 34199813]
- RPS27A+UBE2M complex activates TRIM39 [SIGNOR; PMID 34199813]
- RPS27A+UBE2N complex activates TRIM39 [SIGNOR; PMID 34199813]
- RPS27A+UBE2NL complex activates TRIM39 [SIGNOR; PMID 34199813]
- RPS27A+UBE2Q1 complex activates TRIM39 [SIGNOR; PMID 34199813]
- RPS27A+UBE2Q2 complex activates TRIM39 [SIGNOR; PMID 34199813]
- RPS27A+UBE2R2 complex activates TRIM39 [SIGNOR; PMID 34199813]
- RPS27A+UBE2S complex activates TRIM39 [SIGNOR; PMID 34199813]
- RPS27A+UBE2T complex activates TRIM39 [SIGNOR; PMID 34199813]
- RPS27A+UBE2U complex activates TRIM39 [SIGNOR; PMID 34199813]
- RPS27A+UBE2V1 complex activates TRIM39 [SIGNOR; PMID 34199813]
- RPS27A+UBE2V2 complex activates TRIM39 [SIGNOR; PMID 34199813]
- RPS27A+UBE2W complex activates TRIM39 [SIGNOR; PMID 34199813]
- RPS27A+UBE2Z complex activates TRIM39 [SIGNOR; PMID 34199813]
- UBA52+UBE2A complex activates TRIM39 [SIGNOR; PMID 34199813]
- UBA52+UBE2B complex activates TRIM39 [SIGNOR; PMID 34199813]
- UBA52+UBE2C complex activates TRIM39 [SIGNOR; PMID 34199813]
- UBA52+UBE2D1 complex activates TRIM39 [SIGNOR; PMID 34199813]
- UBA52+UBE2D2 complex activates TRIM39 [SIGNOR; PMID 34199813]
- UBA52+UBE2D3 complex activates TRIM39 [SIGNOR; PMID 34199813]
- UBA52+UBE2D4 complex activates TRIM39 [SIGNOR; PMID 34199813]
- UBA52+UBE2E1 complex activates TRIM39 [SIGNOR; PMID 34199813]
- UBA52+UBE2E2 complex activates TRIM39 [SIGNOR; PMID 34199813]
- UBA52+UBE2E3 complex activates TRIM39 [SIGNOR; PMID 34199813]
- UBA52+UBE2G1 complex activates TRIM39 [SIGNOR; PMID 34199813]
- UBA52+UBE2G2 complex activates TRIM39 [SIGNOR; PMID 34199813]
- UBA52+UBE2H complex activates TRIM39 [SIGNOR; PMID 34199813]
- UBA52+UBE2I complex activates TRIM39 [SIGNOR; PMID 34199813]
- UBA52+UBE2J1 complex activates TRIM39 [SIGNOR; PMID 34199813]
- UBA52+UBE2J2 complex activates TRIM39 [SIGNOR; PMID 34199813]
- UBA52+UBE2K complex activates TRIM39 [SIGNOR; PMID 34199813]
- UBA52+UBE2L3 complex activates TRIM39 [SIGNOR; PMID 34199813]
- UBA52+UBE2L5 complex activates TRIM39 [SIGNOR; PMID 34199813]
- UBA52+UBE2L6 complex activates TRIM39 [SIGNOR; PMID 34199813]
- UBA52+UBE2M complex activates TRIM39 [SIGNOR; PMID 34199813]
- UBA52+UBE2N complex activates TRIM39 [SIGNOR; PMID 34199813]
- UBA52+UBE2NL complex activates TRIM39 [SIGNOR; PMID 34199813]
- UBA52+UBE2Q1 complex activates TRIM39 [SIGNOR; PMID 34199813]
- UBA52+UBE2Q2 complex activates TRIM39 [SIGNOR; PMID 34199813]
- UBA52+UBE2R2 complex activates TRIM39 [SIGNOR; PMID 34199813]
- UBA52+UBE2S complex activates TRIM39 [SIGNOR; PMID 34199813]
- UBA52+UBE2T complex activates TRIM39 [SIGNOR; PMID 34199813]
- UBA52+UBE2U complex activates TRIM39 [SIGNOR; PMID 34199813]
- UBA52+UBE2V1 complex activates TRIM39 [SIGNOR; PMID 34199813]
- UBA52+UBE2V2 complex activates TRIM39 [SIGNOR; PMID 34199813]
- UBA52+UBE2W complex activates TRIM39 [SIGNOR; PMID 34199813]
- UBA52+UBE2Z complex activates TRIM39 [SIGNOR; PMID 34199813]
- UBB+UBE2A complex activates TRIM39 [SIGNOR; PMID 34199813]
- UBB+UBE2B complex activates TRIM39 [SIGNOR; PMID 34199813]
- UBB+UBE2C complex activates TRIM39 [SIGNOR; PMID 34199813]
- UBB+UBE2D1 complex activates TRIM39 [SIGNOR; PMID 34199813]
- UBB+UBE2D2 complex activates TRIM39 [SIGNOR; PMID 34199813]
- UBB+UBE2D3 complex activates TRIM39 [SIGNOR; PMID 34199813]
- UBB+UBE2D4 complex activates TRIM39 [SIGNOR; PMID 34199813]
- UBB+UBE2E1 complex activates TRIM39 [SIGNOR; PMID 34199813]
- UBB+UBE2E2 complex activates TRIM39 [SIGNOR; PMID 34199813]
- UBB+UBE2E3 complex activates TRIM39 [SIGNOR; PMID 34199813]
- UBB+UBE2G1 complex activates TRIM39 [SIGNOR; PMID 34199813]
- UBB+UBE2G2 complex activates TRIM39 [SIGNOR; PMID 34199813]
- UBB+UBE2H complex activates TRIM39 [SIGNOR; PMID 34199813]
- UBB+UBE2I complex activates TRIM39 [SIGNOR; PMID 34199813]
- UBB+UBE2J1 complex activates TRIM39 [SIGNOR; PMID 34199813]
- UBB+UBE2J2 complex activates TRIM39 [SIGNOR; PMID 34199813]
- UBB+UBE2K complex activates TRIM39 [SIGNOR; PMID 34199813]
- UBB+UBE2L3 complex activates TRIM39 [SIGNOR; PMID 34199813]
- UBB+UBE2L5 complex activates TRIM39 [SIGNOR; PMID 34199813]
- UBB+UBE2L6 complex activates TRIM39 [SIGNOR; PMID 34199813]
- UBB+UBE2M complex activates TRIM39 [SIGNOR; PMID 34199813]
- UBB+UBE2N complex activates TRIM39 [SIGNOR; PMID 34199813]
- UBB+UBE2NL complex activates TRIM39 [SIGNOR; PMID 34199813]
- UBB+UBE2Q1 complex activates TRIM39 [SIGNOR; PMID 34199813]
- UBB+UBE2Q2 complex activates TRIM39 [SIGNOR; PMID 34199813]
- UBB+UBE2R2 complex activates TRIM39 [SIGNOR; PMID 34199813]
- UBB+UBE2S complex activates TRIM39 [SIGNOR; PMID 34199813]
- UBB+UBE2T complex activates TRIM39 [SIGNOR; PMID 34199813]
- UBB+UBE2U complex activates TRIM39 [SIGNOR; PMID 34199813]
- UBB+UBE2V1 complex activates TRIM39 [SIGNOR; PMID 34199813]
- UBB+UBE2V2 complex activates TRIM39 [SIGNOR; PMID 34199813]
- UBB+UBE2W complex activates TRIM39 [SIGNOR; PMID 34199813]
- UBB+UBE2Z complex activates TRIM39 [SIGNOR; PMID 34199813]
- UBC+UBE2A complex activates TRIM39 [SIGNOR; PMID 34199813]
- UBC+UBE2B complex activates TRIM39 [SIGNOR; PMID 34199813]
- UBC+UBE2C complex activates TRIM39 [SIGNOR; PMID 34199813]
- UBC+UBE2D1 complex activates TRIM39 [SIGNOR; PMID 34199813]
- UBC+UBE2D2 complex activates TRIM39 [SIGNOR; PMID 34199813]
- UBC+UBE2D3 complex activates TRIM39 [SIGNOR; PMID 34199813]
- UBC+UBE2D4 complex activates TRIM39 [SIGNOR; PMID 34199813]
- UBC+UBE2E1 complex activates TRIM39 [SIGNOR; PMID 34199813]
- UBC+UBE2E2 complex activates TRIM39 [SIGNOR; PMID 34199813]
- UBC+UBE2E3 complex activates TRIM39 [SIGNOR; PMID 34199813]
- UBC+UBE2G1 complex activates TRIM39 [SIGNOR; PMID 34199813]
- UBC+UBE2G2 complex activates TRIM39 [SIGNOR; PMID 34199813]
- UBC+UBE2H complex activates TRIM39 [SIGNOR; PMID 34199813]
- UBC+UBE2I complex activates TRIM39 [SIGNOR; PMID 34199813]
- UBC+UBE2J1 complex activates TRIM39 [SIGNOR; PMID 34199813]
- UBC+UBE2J2 complex activates TRIM39 [SIGNOR; PMID 34199813]
- UBC+UBE2K complex activates TRIM39 [SIGNOR; PMID 34199813]
- UBC+UBE2L3 complex activates TRIM39 [SIGNOR; PMID 34199813]
- UBC+UBE2L5 complex activates TRIM39 [SIGNOR; PMID 34199813]
- UBC+UBE2L6 complex activates TRIM39 [SIGNOR; PMID 34199813]
- UBC+UBE2M complex activates TRIM39 [SIGNOR; PMID 34199813]
- UBC+UBE2N complex activates TRIM39 [SIGNOR; PMID 34199813]
- UBC+UBE2NL complex activates TRIM39 [SIGNOR; PMID 34199813]
- UBC+UBE2Q1 complex activates TRIM39 [SIGNOR; PMID 34199813]
- UBC+UBE2Q2 complex activates TRIM39 [SIGNOR; PMID 34199813]
- UBC+UBE2R2 complex activates TRIM39 [SIGNOR; PMID 34199813]
- UBC+UBE2S complex activates TRIM39 [SIGNOR; PMID 34199813]
- UBC+UBE2T complex activates TRIM39 [SIGNOR; PMID 34199813]
- UBC+UBE2U complex activates TRIM39 [SIGNOR; PMID 34199813]
- UBC+UBE2V1 complex activates TRIM39 [SIGNOR; PMID 34199813]
- UBC+UBE2V2 complex activates TRIM39 [SIGNOR; PMID 34199813]
- UBC+UBE2W complex activates TRIM39 [SIGNOR; PMID 34199813]
- UBC+UBE2Z complex activates TRIM39 [SIGNOR; PMID 34199813]
- Binding partners, no direction known: ABL1 [DOMINO, SPIKE; PMID 17474147]; CRK [DOMINO, SPIKE; PMID 17474147]; DCUN1D1 [HPRD, HuRI, IntAct, SPIKE; PMID 16189514, 25416956, 27107012, 32296183, 17145710]; FYN [DOMINO, SPIKE; PMID 17474147]; NCK1 [DOMINO, SPIKE; PMID 17474147]; PDLIM5 [HPRD, SPIKE; PMID 16189514, 16713569]; PLCD4 [HPRD, SPIKE; PMID 16189514]; PRPF3 [HINT, HuRI, IntAct; PMID 25910212, 21516116, 25416956, 32296183]; TRIM17 [HPRD, IntAct, Lit-BM-17, SPIKE; PMID 16189514, 22493164, 25416956, 29892012, 31515488]; TRIM21 [HuRI, IntAct; PMID 22493164, 25416956]; TRIM39 [HINT, HPRD, HuRI, InnateDB, IntAct, Lit-BM-17; PMID 22529100, 16189514, 21516116, 22493164, 25416956]; UBE2D1 [HINT, HPRD, HuRI, IntAct, Lit-BM-17, SPIKE; PMID 22529100, 16189514, 19549727, 21516116, 25416956, 22493164]; UBE2D2 [HuRI, Lit-BM-17, SPIKE; PMID 19549727, 22493164]; UBE2D3 [HPRD, HuRI, IntAct, SPIKE; PMID 16189514, 19549727, 25416956, 31515488]; UBE2D4 [HPRD, HuRI, IntAct, SPIKE; PMID 16189514, 19549727, 25416956]; UBE2E1 [Lit-BM-17, SPIKE; PMID 19549727, 22493164]; UBE2E2 [HuRI, IntAct; PMID 19549727, 21516116, 25416956, 31515488]; UBE2E3 [HuRI, IntAct, SPIKE; PMID 19549727, 25416956, 31515488]; UBE2K [HuRI, IntAct; PMID 32296183, 32814053]; UBTD1 [HuRI, IntAct, SPIKE; PMID 16189514, 25416956]; UBXN6 [HuRI, IntAct; PMID 25416956, 29892012, 31515488]

Intercellular roles and location: intracellular